Decoding the Role of Astrocytes in the Entorhinal Cortex in Alzheimer’s Disease Using High-Dimensional Single-Nucleus RNA Sequencing Data and Next-Generation Knowledge Discovery Methodologies: Focus on Drugs and Natural Product Remedies for Dementia
Decoding the Role of Astrocytes in the Entorhinal Cortex in Alzheimer’s Disease Using High-Dimensional Single-Nucleus RNA Sequencing Data and Next-Generation Knowledge Discovery Methodologies: Focus on Drugs and Natural Product Remedies for Dementia. Peter Natesan Pushparaj, et al. Front Pharmacol. 2021;12:720170. PMC8918735, F4

iPathwayGuide analysis shows the differentially regulated genes in the KEGG Alzheimer’s disease pathway in astrocytes from the AD group (AD00205) compared to astrocytes from the healthy control group (AD00201).

Automatic matches of the figure's words to Homo sapiens gene names (unchecked): SMAR, ACD, SON, CAPS, HPD, ATM, HIRA, POR, APP, TH
Automatic matches of the figure's words to Mus musculus gene names (unchecked): fc, Rw, Ad, Acd, Son, pr, H2, Hpd, Atm, Ng, Hira, Por, App, Th
